# Ergocalciferol biosynthesis, FPP => ergosterol/ergocalciferol
KEGG module M00102
Class: Pathway modules > Lipid metabolism > Sterol biosynthesis

## Reaction steps
1) trans,trans-Farnesyl diphosphate => Presqualene diphosphate. 2 trans,trans-Farnesyl diphosphate <=> Diphosphate + Presqualene diphosphate (R00702, EC 2.5.1.103, 2.5.1.21, 2.5.1.96); catalysed by farnesyl-diphosphate farnesyltransferase (FDFT1, K00801). Genes: human FDFT1; budding yeast ERG9; Arabidopsis SQS1, SQS2.
2) Presqualene diphosphate => Squalene. Presqualene diphosphate + NADPH + H+ <=> Diphosphate + Squalene + NADP+ (R02872, EC 1.3.1.96, 2.5.1.21); catalysed by farnesyl-diphosphate farnesyltransferase (FDFT1, K00801). Genes: human FDFT1; budding yeast ERG9; Arabidopsis SQS1, SQS2.
3) Squalene => (S)-2,3-Epoxysqualene. Squalene + Oxygen + [Reduced NADPH---hemoprotein reductase] <=> (S)-2,3-Epoxysqualene + [Oxidized NADPH---hemoprotein reductase] + H2O (R02874, EC 1.14.14.17); catalysed by squalene monooxygenase (SQLE, ERG1, K00511). Genes: human SQLE; budding yeast ERG1; Arabidopsis XF1, SQE2, SQE3, SQP2, SQP1, SQE6.
4) (S)-2,3-Epoxysqualene => Lanosterol. (S)-2,3-Epoxysqualene <=> Lanosterol (R03199, EC 5.4.99.7); catalysed by lanosterol synthase (LSS, ERG7, K01852). Genes: human LSS; budding yeast ERG7; Arabidopsis LAS1.
5) Lanosterol => 4,4-Dimethyl-5alpha-cholesta-8,14,24-trien-3beta-ol. Lanosterol + 3 [Reduced NADPH---hemoprotein reductase] + 3 Oxygen <=> 4,4-Dimethyl-5alpha-cholesta-8,14,24-trien-3beta-ol + Formate + 3 [Oxidized NADPH---hemoprotein reductase] + 4 H2O (R05640, EC 1.14.14.154); catalysed by sterol 14alpha-demethylase (CYP51, K05917). Genes: human CYP51A1; budding yeast ERG11; Arabidopsis CYP51G1.
6) 4,4-Dimethyl-5alpha-cholesta-8,14,24-trien-3beta-ol => 14-Demethyllanosterol. 14-Demethyllanosterol + NADP+ <=> 4,4-Dimethyl-5alpha-cholesta-8,14,24-trien-3beta-ol + NADPH + H+ (R05639, EC 1.3.1.70); catalysed by Delta14-sterol reductase (TM7SF2, ERG24, K00222). Genes: human TM7SF2; budding yeast ERG24; Arabidopsis FK.
7) 14-Demethyllanosterol => 4alpha-Methylzymosterol-4-carboxylate. 14-Demethyllanosterol + 6 Ferrocytochrome b5 + 3 Oxygen + 6 H+ <=> 4alpha-Methylzymosterol-4-carboxylate + 6 Ferricytochrome b5 + 4 H2O (R07509, EC 1.14.18.9); catalysed by methylsterol monooxygenase (MESO1, ERG25, K07750). Genes: human FAXDC2, MSMO1; budding yeast ERG25.
8) 4alpha-Methylzymosterol-4-carboxylate => 3-Keto-4-methylzymosterol. 4alpha-Methylzymosterol-4-carboxylate + NADP+ <=> 3-Keto-4-methylzymosterol + NADPH + H+ + CO2 (R07494, EC 1.1.1.170); catalysed by sterol-4alpha-carboxylate 3-dehydrogenase (decarboxylating) (NSDHL, ERG26, K07748). Genes: human NSDHL; budding yeast ERG26.
9) 3-Keto-4-methylzymosterol => 4alpha-Methylzymosterol. 3-Keto-4-methylzymosterol + NADPH + H+ <=> 4alpha-Methylzymosterol + NADP+ (R07495, EC 1.1.1.270); catalysed by 3-keto steroid reductase (ERG27, K09827). Genes: budding yeast ERG27.
10) 4alpha-Methylzymosterol => 4alpha-Carboxy-5alpha-cholesta-8,24-dien-3beta-ol. 4alpha-Methylzymosterol + 6 Ferrocytochrome b5 + 3 Oxygen + 6 H+ <=> 4alpha-Carboxy-5alpha-cholesta-8,24-dien-3beta-ol + 6 Ferricytochrome b5 + 4 H2O (R12403, EC 1.14.18.9); catalysed by methylsterol monooxygenase (MESO1, ERG25, K07750). Genes: human FAXDC2, MSMO1; budding yeast ERG25.
11) 4alpha-Carboxy-5alpha-cholesta-8,24-dien-3beta-ol => Zymosterone. 4alpha-Carboxy-5alpha-cholesta-8,24-dien-3beta-ol + NADP+ <=> Zymosterone + NADPH + H+ + CO2 (R12404, EC 1.1.1.170); catalysed by sterol-4alpha-carboxylate 3-dehydrogenase (decarboxylating) (NSDHL, ERG26, K07748). Genes: human NSDHL; budding yeast ERG26.
12) Zymosterone => Zymosterol. Zymosterone + NADPH + H+ <=> Zymosterol + NADP+ (R12405, EC 1.1.1.270); catalysed by 3-keto steroid reductase (ERG27, K09827). Genes: budding yeast ERG27.
13) Zymosterol => Fecosterol. S-Adenosyl-L-methionine + Zymosterol <=> S-Adenosyl-L-homocysteine + Fecosterol (R04427, EC 2.1.1.41); catalysed by sterol 24-C-methyltransferase (SMT1, ERG6, K00559). Genes: budding yeast ERG6; Arabidopsis SMT1.
14) Fecosterol => Episterol. Fecosterol <=> Episterol (R07497); catalysed by C-8 sterol isomerase (ERG2, K09829). Genes: budding yeast ERG2.
15) Episterol => 5-Dehydroepisterol. Episterol + 2 Ferrocytochrome b5 + Oxygen + 2 H+ <=> 5-Dehydroepisterol + 2 Ferricytochrome b5 + 2 H2O (R07491, EC 1.14.19.20); catalysed by Delta7-sterol 5-desaturase (SC5DL, ERG3, K00227). Genes: human SC5D; budding yeast ERG3; Arabidopsis STE1, AT3G02590.
16) 5-Dehydroepisterol => Ergosta-5,7,22,24(28)-tetraen-3beta-ol. 5-Dehydroepisterol + NADPH + H+ + Oxygen <=> Ergosta-5,7,22,24(28)-tetraen-3beta-ol + NADP+ + 2 H2O (R07506, EC 1.14.19.41); catalysed by sterol 22-desaturase (ERG5, CYP61A, K09831). Genes: budding yeast ERG5.
17) Ergosta-5,7,22,24(28)-tetraen-3beta-ol => Ergosterol. Ergosterol + NADP+ <=> Ergosta-5,7,22,24(28)-tetraen-3beta-ol + NADPH + H+ (R05641, EC 1.3.1.71); catalysed by Delta24(24(1))-sterol reductase (ERG4, K00223). Genes: budding yeast ERG4.
18) Ergosterol => Vitamin D2. Ergosterol + hn <=> Vitamin D2 (R03677).

## Required orthologs, block by block
1) farnesyl-diphosphate farnesyltransferase (FDFT1, K00801)
2) squalene monooxygenase (SQLE, ERG1, K00511)
3) lanosterol synthase (LSS, ERG7, K01852)
4) sterol 14alpha-demethylase (CYP51, K05917)
5) Delta14-sterol reductase (TM7SF2, ERG24, K00222)
6) methylsterol monooxygenase (MESO1, ERG25, K07750)
7) sterol-4alpha-carboxylate 3-dehydrogenase (decarboxylating) (NSDHL, ERG26, K07748)
8) 3-keto steroid reductase (ERG27, K09827)
9) sterol 24-C-methyltransferase (SMT1, ERG6, K00559)
10) C-8 sterol isomerase (ERG2, K09829)
11) Delta7-sterol 5-desaturase (SC5DL, ERG3, K00227)
12) sterol 22-desaturase (ERG5, CYP61A, K09831)
13) Delta24(24(1))-sterol reductase (ERG4, K00223)

## Logical definition
K00801 K00511 K01852 K05917 K00222 K07750 K07748 K09827 K00559 K09829 K00227 K09831 K00223

## Pathways
- Steroid biosynthesis (map00100)
- Metabolic pathways (map01100)
- Biosynthesis of secondary metabolites (map01110)

## References
- Veen M et al. Combined overexpression of genes of the ergosterol biosynthetic pathway leads to accumulation of sterols in Saccharomyces cerevisiae. FEMS Yeast Res 4:87-95 (2003) doi:10.1016/S1567-1356(03)00126-0
- Bhattacharya S et al. Overexpression or Deletion of Ergosterol Biosynthesis Genes Alters Doubling Time, Response to Stress Agents, and Drug Susceptibility in Saccharomyces cerevisiae. mBio 9:e01291-18 (2018) doi:10.1128/mBio.01291-18
